terpendole E
organism not stated, Comparative Toxicogenomics Database, MeSH C477863

Terpendole E results in decreased activity of protein:
- KIF11 (PMID 21599002)
